# WD repeat-containing protein 47
KEGG ortholog K24746
Symbol: WDR47

## Functional classification
KEGG Orthology (KO) > Brite Hierarchies > Protein families: signaling and cellular processes > Domain-containing proteins not elsewhere classified
Domain-containing proteins not elsewhere classified > Other domain-containing proteins > WD40 repeat (WDR) domain-containing proteins

## Genes in model organisms
Homo sapiens (human): WDR47
Mus musculus (house mouse): Wdr47
Drosophila melanogaster (fruit fly): CG2812
Caenorhabditis elegans (nematode): nmtn-1
Rattus norvegicus (rat): Wdr47
Danio rerio (zebrafish): wdr47a, wdr47b

## References
Kannan M et al. WD40-repeat 47, a microtubule-associated protein, is essential for brain development and autophagy. Proc Natl Acad Sci U S A 114:E9308-E9317 (2017) PMID:29078390
